MNXR174823: ATP phosphohydrolase (disaccharide-importing)

Reaction: H(+) (MNXM1) [side 1] + ADP (MNXM40333) [side 1] + 3-O-(6-O-alpha-D-xylosylphospho-alpha-D-mannopyranosyl)-alpha-D-mannopyranose (MNXM4991) [side 1] + phosphate (MNXM9) [side 1] = ATP (MNXM3) [side 1] + 3-O-(6-O-alpha-D-xylosylphospho-alpha-D-mannopyranosyl)-alpha-D-mannopyranose (MNXM4991) [side 2] + H2O (WATER) [side 1]
Mass and charge balanced. Transport between compartments.
Compounds:
- H(+) (MNXM1; mnx:PROTON), H, charge 1, SMILES [H+]
- ADP (MNXM40333; chebi:456216), C10H12N5O10P2, charge -3, SMILES NC1=NC=NC2=C1N=CN2[C@@H]1O[C@H](COP(=O)([O-])OP(=O)([O-])[O-])[C@@H](O)[C@H]1O
- 3-O-(6-O-alpha-D-xylosylphospho-alpha-D-mannopyranosyl)-alpha-D-mannopyranose (MNXM4991; chebi:61665), C17H30O18P, charge -1, SMILES O=P([O-])(OC[C@H]1O[C@H](O[C@@H]2[C@H](O)[C@@H](O)O[C@H](CO)[C@H]2O)[C@@H](O)[C@@H](O)[C@@H]1O)O[C@H]1OC[C@@H](O)[C@H](O)[C@H]1O
- phosphate (MNXM9; chebi:43474), HO4P, charge -2, SMILES [H]OP(=O)([O-])[O-]
- ATP (MNXM3; chebi:30616), C10H12N5O13P3, charge -4, SMILES NC1=NC=NC2=C1N=CN2[C@@H]1O[C@H](COP(=O)([O-])OP(=O)([O-])OP(=O)([O-])[O-])[C@@H](O)[C@H]1O
- H2O (WATER; mnx:WATER), H2O, charge 0, SMILES [H]O[H]
EC numbers: 3.6.3.18 (Transferred entry: 7.5.2.2)

The same reaction in each source database:
- ModelSEED rxn18503 (ATP phosphohydrolase (disaccharide-importing); 3.6.3.18-RXN.ce.metaexp.CPD-12790_CPD-12790; oligosaccharide-transporting ATPase): H2O [inside] + ATP [inside] + 3-O-(6-O-alpha-D-Xylosylphospho-alpha-D-mannopyranosyl)-alpha-D-mannopyranose [outside] = ADP [inside] + Phosphate [inside] + H+ [inside] + 3-O-(6-O-alpha-D-Xylosylphospho-alpha-D-mannopyranosyl)-alpha-D-mannopyranose [inside]
